Text mining of the figure suggests these Mus musculus genes: ap, Neil3, Traip

Caption: NEIL3 pathway and Acetaldehyde pathway: A After two replication forks converging, TRAIP-mediated MCM2-7 complex short ubiquitination in CMG helicase. During this step, if NEIL3 pathway fails, the ubiquitination of CMG complex will be extended, then ICLs are repaired by FA pathway. B ① For psoralen-ICLs, NEIL3-mediated incision in N-glycosyl bond, generating one stand with AP sites and opposite strand with psoralen monoadduct; ② For AP sites-ICLs, NEIL3-mediated reversion of ICLs, generating one stand with AP sites and normal opposite strand; ③ For acetaldehyde-ICLs, Unclear enzyme-mediated the broken within the crosslink itself (reversion of ICLs), generating one normal stand and opposite strand with propano monoadduct. C TLS polymerases complex—mediated insertion of nucleotides across from the AP sites, psoralen monoadducts and propano monoadducts. D Corresponding nucleases-mediated removal of AP sites, psoralen monoadducts and propano monoadducts. CMG, CDC45-MCM2-7-Gins; ICLs, interstrand crosslinks; FA, Fanconi anemia; AP, apurinic/apyrimidinic; TLS, translesion synthesis
Paper: Comprehensive review on Fanconi anemia: insights into DNA interstrand cross-links, repair pathways, and associated tumors. Chenyan Fang, et al. Orphanet J Rare Dis. 2025;20(NA). PMC12312369, F4
Pathway figure: NEIL3 pathway and Acetaldehyde pathway: A After two replication forks converging, TRAIP-mediated MCM2-7 complex short ubiquitination in CMG helicase
